A KEGG module

[Reaction steps]
Step 1: FMN => 8-Demethyl-8-formylriboflavin 5'-phosphate. FMN + Oxygen <=> 8-Demethyl-8-formylriboflavin 5'-phosphate + H2O (R11961, EC 2.6.1.114); catalysed by 8-demethyl-8-aminoriboflavin-5'-phosphate synthase (rosB, K22598).
Step 2: 8-Demethyl-8-formylriboflavin 5'-phosphate => 8-Carboxy-8-demethylriboflavin 5'-phosphate. 8-Demethyl-8-formylriboflavin 5'-phosphate + H2O + Acceptor <=> 8-Carboxy-8-demethylriboflavin 5'-phosphate + Reduced acceptor (R11962, EC 2.6.1.114); catalysed by 8-demethyl-8-aminoriboflavin-5'-phosphate synthase (rosB, K22598).
Step 3: 8-Carboxy-8-demethylriboflavin 5'-phosphate => 8-Amino-8-demethylriboflavin 5'-phosphate. L-Glutamate + 8-Carboxy-8-demethylriboflavin 5'-phosphate + H2O + 2 Acceptor <=> 2-Oxoglutarate + 8-Amino-8-demethylriboflavin 5'-phosphate + CO2 + 2 Reduced acceptor (R11963, EC 2.6.1.114); catalysed by 8-demethyl-8-aminoriboflavin-5'-phosphate synthase (rosB, K22598).
Step 4: 8-Amino-8-demethylriboflavin 5'-phosphate => 8-Amino-8-demethylriboflavin. 8-Amino-8-demethylriboflavin 5'-phosphate + H2O <=> 8-Amino-8-demethylriboflavin + Orthophosphate (R12114, EC 3.1.3.-).
Step 5: 8-Amino-8-demethylriboflavin => 8-Demethyl-8-(methylamino)riboflavin. S-Adenosyl-L-methionine + 8-Amino-8-demethylriboflavin <=> S-Adenosyl-L-homocysteine + 8-Demethyl-8-(methylamino)riboflavin (R11779, EC 2.1.1.343); catalysed by 8-amino-8-demethylriboflavin N,N-dimethyltransferase (rosA, K22269).
Step 6: 8-Demethyl-8-(methylamino)riboflavin => Roseoflavin. S-Adenosyl-L-methionine + 8-Demethyl-8-(methylamino)riboflavin <=> S-Adenosyl-L-homocysteine + Roseoflavin (R11780, EC 2.1.1.343); catalysed by 8-amino-8-demethylriboflavin N,N-dimethyltransferase (rosA, K22269).

[Required orthologs, block by block]
Step 1: 8-demethyl-8-aminoriboflavin-5'-phosphate synthase (rosB, K22598)
Step 2: a step with no known enzyme
Step 3: 8-amino-8-demethylriboflavin N,N-dimethyltransferase (rosA, K22269)

[Logical definition]
K22598 -- K22269

This module is Roseoflavin biosynthesis, FMN => roseoflavin.
KEGG module M00890
Class: Pathway modules > Biosynthesis of other secondary metabolites > Biosynthesis of other antibiotics

[Pathways]
- Biosynthesis of various antibiotics (map00998)
- Metabolic pathways (map01100)
- Biosynthesis of secondary metabolites (map01110)

[References]
- Schwarz J et al. Identification of the Key Enzyme of Roseoflavin Biosynthesis. Angew Chem Int Ed Engl 55:6103-6 (2016) doi:10.1002/anie.201600581
